Caption: (A) The production of Und-PP in E. coli proceeds via the methylerythritol phosphate (MEP) pathway to produce a pool of Und-PP, which is most likely distributed unequally amongst cells (lime, high concentration; aqua, mid-range concentration; dark blue, low concentration). Und-PP functions as a lipid anchor upon which PG precursors are assembled to form PG lipid II. This molecule is the substrate for the class A penicillin-binding proteins (aPBPs) and the SEDS/bPBPs systems required to synthesize PG. (B) Pharmacological (fosmidomycin) or genetic disruptions (UppSW31R) in the MEP pathway restrict the synthesis and availability of Und-PP (the dotted red line illustrates how the total amount of Und-PP has been reduced). Loss of PBP1B, an aPBP, in combination with low levels of Und-PP triggers cell lysis. Overproducing PBP1A or enlarging the amount of Und-PP available for PG synthesis eliminates cell lysis (not shown). (C) Inhibiting bPBPs with mecillinam (PBP2) or aztreonam (PBP3), in combination with low levels of Und-PP also triggers lysis. Again, increasing the amounts of Und-PP prevents lysis by these antibiotics (not shown). Other abbreviations: G3P, glyceraldehyde 3-phosphate; PYR, pyruvate.
Paper: Simultaneously inhibiting undecaprenyl phosphate production and peptidoglycan synthases promotes rapid lysis in Escherichia coli. Matthew A. Jorgenson, et al. Mol Microbiol. ;112(1):233-248. PMC6616000, F7
Pathway figure: The relationship between Und-PP levels and PG synthesis in E
